Organism: Trichophyton mentagrophytes (strain ATCC MYA-4681 / CBS 112371) (Arthroderma benhamiae)

Member: Probable aldose 1-epimerase ARB_05372, gene ARB_05372, UniProt D4AMB9, EC 5.1.3.3
  alpha-D-glucose = beta-D-glucose [RHEA:10264]
  Location: Secreted
  Evidence for the pathway: curator inference

Pathway: hexose metabolism (carbohydrate metabolism) in Trichophyton mentagrophytes (strain ATCC MYA-4681 / CBS 112371) (Arthroderma benhamiae).
